BioModels BIOMD0000000555: Auer2010 - Correlation between lag time and aggregation rate in protein aggregation

Organism: Homo sapiens
Publication: PMID 20602358
Annotated as: GO:1990000, DOID:10652, DOID:14330

Auer2010 - Correlation between lag time and aggregation rate in protein aggregation
This model is described in the article:
Insight into the correlation between lag time and aggregation rate in the kinetics of protein aggregation.
Auer S, Kashchiev D.
Proteins 2010 Aug; 78(11): 2412-2416
Abstract:
Under favorable conditions, many proteins can assemble into macroscopically large aggregates such as the amyloid fibrils that are associated with Alzheimer's, Parkinson's, and other neurological and systemic diseases. The overall process of protein aggregation is characterized by initial lag time during which no detectable aggregation occurs in the solution and by maximal aggregation rate at which the dissolved protein converts into aggregates. In this study, the correlation between the lag time and the maximal rate of protein aggregation is analyzed. It is found that the product of these two quantities depends on a single numerical parameter, the kinetic index of the curve quantifying the time evolution of the fraction of protein aggregated. As this index depends relatively little on the conditions and/or system studied, our finding provides insight into why for many experiments the values of the product of the lag time and the maximal aggregation rate are often equal or quite close to each other. It is shown how the kinetic index is related to a basic kinetic parameter of a recently proposed theory of protein aggregation.

Compartments: Brain (size 1) BTO:0000142

Species
- Amyloid: initial 0; fixed; CHEBI:60425. Amyloid fibrils or other aggregates

Rules and equations
- Amyloid = 1 - exp(-(time / omega)^n)
- a = n * exp((-(n - 1)) / n) - 1
- ka = k / e
- t1 = (ln(1 / C) - e + 1) * 1 / k

Parameters
omega = 35.3; n = 7.2; e = 2.718; k = 0.205; C (C+) = 0.00069